Ortholog: potassium voltage-gated channel KQT-like subfamily member 3
KEGG ortholog K04928
Symbol: KCNQ3, KV7.3

[Pathways]
  IgSF CAM signaling (map04517)
  Cholinergic synapse (map04725)

[Diseases]
  Benign familial neonatal seizure (H00806)

[Functional classification]
  KEGG Orthology (KO) > Brite Hierarchies > Protein families: signaling and cellular processes > Ion channels
  Ion channels > Voltage-gated cation channels > Potassium channel, voltage-gated (Kv)

[Genes in model organisms]
  Homo sapiens (human): KCNQ3
  Mus musculus (house mouse): Kcnq3
  Rattus norvegicus (rat): Kcnq3
  Danio rerio (zebrafish): kcnq3

[Cross-references]
  GO: 0005251
  TC: 1.A.1.15.3

[References]
  Wang HS et al. KCNQ2 and KCNQ3 potassium channel subunits: molecular correlates of the M-channel. Science 282:1890-3 (1998) PMID:9836639
